IL-2 signaling pathway(JAK1 JAK3 STAT5) ( IL-2 signaling(JAK1 JAK3 STAT5) )
Source: INOH, through Pathway Commons. Organism: Homo sapiens.
The pairs below are inferred automatically from reactions and complexes. Any citations are for those, not for the pair itself. Where INOH names a whole class, such as kinases, every member is listed, tested or not.

Relations between its molecules:
- JAK1 changes the state of IL2RB [PMID 8700888, 9793823, 11356007, 11750878, 15541651, 16868550]; STAT5A [PMID 7479881, 7489741, 7521688, 7543676, 7568001, 7719937 and 164 more]; STAT5B [PMID 7479881, 7489741, 7521688, 7543676, 7568001, 7719937 and 36 more].
- JAK3 changes the state of IL2RB [PMID 8700888, 9793823, 11356007, 11750878, 15541651, 16868550]; STAT5A [PMID 7479881, 7489741, 7543676, 7568001, 7719937, 7719938 and 156 more]; STAT5B [PMID 7479881, 7489741, 7543676, 7568001, 7719937, 7719938 and 26 more].
- JAK1 controls phosphorylation of IL2RB [PMID 8700888, 11750878, 15541651, 16868550]; STAT5A [PMID 7479881, 7489741, 7543676, 7568001, 7719937, 7719938 and 147 more]; STAT5B [PMID 7479881, 7489741, 7543676, 7568001, 7719937, 7719938 and 18 more].
- JAK3 controls phosphorylation of IL2RB [PMID 8700888, 11750878, 15541651, 16868550]; STAT5A [PMID 7479881, 7543676, 7568001, 7719937, 7719938, 7777534 and 146 more]; STAT5B [PMID 7479881, 7543676, 7568001, 7719937, 7719938, 7777534 and 15 more].
- Found in complexes with one another: IL2RA, IL2RB, IL2RG, JAK1, JAK3, STAT5A, STAT5B [PMID 2303462, 12039028, 14564341, 14681455, 15464449, 15541651 and 5 more].

Genes (7): IL2RA, IL2RB, IL2RG, JAK1, JAK3, STAT5A, STAT5B